Possible Homo sapiens genes, matched automatically to the figure's text: CDH1, APC, GSK3B, CTNNB1

Caption: E-cadherin/β-catenin signaling pathway alteration in the presence of p.G761R (inspired from []).
Paper: CDH1 Germline Variants in a Tunisian Cohort with Hereditary Diffuse Gastric Carcinoma. Jihenne Ben Aissa-Haj, et al. Genes (Basel). 2022 Mar;13(3):400. PMC8950196, F6
Pathway figure: CDH1 Germline Variants in a Tunisian Cohort with Hereditary Diffuse Gastric Carcinoma
